From nutrition to therapeutics: the diverse inflammopharmacological and biomedical roles of astaxanthin
From nutrition to therapeutics: the diverse inflammopharmacological and biomedical roles of astaxanthin. Heba R. Ghaiad, et al. Inflammopharmacology. 2026 Jan 9;34(2). PMC12923418, F2

Diagram of the astaxanthin biosynthetic pathway in Xanthophyllomyces dendrorhous

Candidate Homo sapiens genes, from OCR of the figure and alias matching: INPP5E
